Pathway figure: ω3 LC-PUFA and ω6 LC-PUFA biosynthetic pathways
Paper: Identification of bifunctional Δ12/ω3 fatty acid desaturases for improving the ratio of ω3 to ω6 fatty acids in microbes and plants. Howard G. Damude, et al. Proc Natl Acad Sci U S A. 2006 Jun 20;103(25):9446-9451. PMC1480427, F1
Automatic matches of the figure's words to Homo sapiens gene names (unchecked): GLA, EDA, FAS

Caption: ω3 LC-PUFA and ω6 LC-PUFA biosynthetic pathways. The Δ6 pathway (, , ) is represented by Δ6 desaturase (Δ6d)–Δ6 elongase (Δ6e)–Δ5 desaturase (Δ5d), whereas the alternative Δ9 elongase pathway () is represented by Δ9 elongase (Δ9e)–Δ8 desaturase (Δ8d)–Δ5 desaturase (Δ5d). EPA is converted to docosahexaenoic acid by the action of C20 elongase (C20e) and Δ4 desaturase (Δ4d).
